Geraniol degradation (KEGG pathway; reactions matched in BKMS-react)

- geranoyl-CoA carboxylase (EC 6.4.1.5): ATP + geranoyl-CoA + HCO3- + H+ = ADP + phosphate + 3-(4-methylpent-3-en-1-yl)pent-2-enedioyl-CoA
   note: natural substrates
   ids: KEGG R03494; MetaCyc GERANOYL-COA-CARBOXYLASE-RXN; BRENDA BR157
- alcohol dehydrogenase (EC 1.1.1.1) [Homo sapiens ADH1A, ADH1B, ADH1C, ADH6, ADH7, ADH5; Mus musculus Adh1, Adh7, Adh5; Saccharomyces cerevisiae S288C ADH1, ADH2, ADH3, ADH4, ADH5, SFA1; Escherichia coli K-12 yiaY, adhE, adhP, eutG, frmA; Arabidopsis thaliana ADH1, At1g22430, At1g22440, At1g32780, At1g64710, At4g22110, At5g24760, At5g42250, ADH2]; geraniol dehydrogenase (NADP+) (EC 1.1.1.183); cinnamyl-alcohol dehydrogenase (EC 1.1.1.195) [Arabidopsis thaliana CAD1, CAD2, CAD3, CAD4, CAD5, CAD6, CAD7, CAD8, CAD9]; farnesol dehydrogenase (NADP+) (EC 1.1.1.216) [Homo sapiens AKR1B15]; 8-hydroxygeraniol dehydrogenase (EC 1.1.1.324); aryl-alcohol dehydrogenase (EC 1.1.1.90) [Homo sapiens ADH1B, ADH1C]: geraniol + NADP+ = geranial + NADPH + H+
   note: NADP+ (ec 1.1.1.347, see R10308); natural substrates
   ids: KEGG R03581; MetaCyc GERANIOL-DEHYDROGENASE-RXN; SABIO-RK 3364; BRENDA BR29240
- 3-Hydroxy-3-isohexenylglutaryl-CoA lyase (EC 4.1.3.26); hydroxymethylglutaryl-CoA lyase (EC 4.1.3.4) [Homo sapiens HMGCLL1, HMGCL; Mus musculus Hmgcll1, Hmgcl; Arabidopsis thaliana HMGCL; Bacillus subtilis subsp. subtilis str. 168 yngG]: 3-hydroxy-3-(4-methylpent-3-en-1-yl)glutaryl-CoA = 7-methyl-3-oxooct-6-enoyl-CoA + acetate
   note: natural substrates
   ids: KEGG R08090; MetaCyc 4.1.3.26-RXN; BRENDA BR387
- Isohexenylglutaconyl-CoA hydratase (EC 4.2.1.57): 3-Hydroxy-3-(4-methylpent-3-en-1-yl)glutaryl-CoA = 3-(4-methylpent-3-en-1-yl)pent-2-enedioyl-CoA + H2O
   note: natural substrates
   ids: KEGG R03493; MetaCyc ISOHEXENYLGLUTACONYL-COA-HYDRATASE-RXN; BRENDA BR435
-  (EC 2.3.1); acetyl-CoA C-acyltransferase (EC 2.3.1.16) [Homo sapiens HADHB, SCP2, ACAA1, ACAA2; Mus musculus Hadhb, Scp2, Acaa1a, Acaa1b, Acaa2; Saccharomyces cerevisiae S288C POT1; Escherichia coli K-12 fadA, fadI; Arabidopsis thaliana KAT1, PED1, KAT5; Bacillus subtilis subsp. subtilis str. 168 fadA]: 7-methyl-3-oxo-6-octenoyl-CoA + CoA = 5-methylhex-4-enoyl-CoA + acetyl-CoA
   note: natural substrates
   ids: KEGG R08091; MetaCyc RXN-11917; BRENDA BS417874
- geraniol dehydrogenase (NADP+) (EC 1.1.1.183); farnesol dehydrogenase (NADP+) (EC 1.1.1.216) [Homo sapiens AKR1B15]; 8-hydroxygeraniol dehydrogenase (EC 1.1.1.324): nerol + NADP+ = neral + NADPH + H+
   note: nerol dehydrogenase; natural substrates
   ids: KEGG R08083; SABIO-RK 12960; BRENDA BS187445
- no enzyme assigned: cis-Citral <=> Geranial
   note: natural substrates
   ids: KEGG R08099; MetaCyc RXN-9193
- geraniol dehydrogenase (NADP+) (EC 1.1.1.183): beta-Citronellol + NADP+ <=> (R)-(+)-Citronellal + NADPH + H+
   note: citronellol dehydrogenase; natural substrates
   ids: KEGG R08084
- geraniol dehydrogenase (NADP+) (EC 1.1.1.183): (-)-Citronellol + NADP+ <=> (S)-(-)-Citronellal + NADPH + H+
   note: citronellol dehydrogenase; natural substrates
   ids: KEGG R08085
-  (EC 1.3.99): Citronellyl-CoA + Acceptor <=> Geranoyl-CoA + Reduced acceptor
   note: citronellyl-CoA dehydrogenase; natural substrates, generic
   ids: KEGG R08089
-  (EC 2.8.3): Geranic acid + CoA <=> trans-Geranyl-CoA + H2O
   note: geranic acid CoA-transferase; natural substrates
   ids: KEGG R08097
- aldehyde dehydrogenase (NAD+) (EC 1.2.1.3) [Homo sapiens ALDH1A1, ALDH1B1, ALDH3A2, ALDH3B2, ALDH7A1, ALDH9A1, ALDH2; Mus musculus Aldh1a1, Aldh1a7, Aldh1b1, Aldh3a2, Aldh3b2, Aldh3b3, Aldh7a1, Aldh9a1, Aldh2; Saccharomyces cerevisiae S288C ALD2, ALD3, HFD1; Arabidopsis thaliana ALDH22A1, ALDH2B4, ALDH2B7, ALDH2C4, ALDH3F1, ALDH3H1, ALDH3I1, ALDH7B4; Bacillus subtilis subsp. subtilis str. 168 ywdH, aldX, dhaS, aldY]; retinal dehydrogenase (EC 1.2.1.36) [Homo sapiens ALDH1A1, ALDH1A2, ALDH1A3, ALDH1B1, ALDH2; Mus musculus Aldh1a1, Aldh1a2, Aldh1a3, Aldh1b1, Aldh2]; geranial dehydrogenase (EC 1.2.1.86); farnesal dehydrogenase (EC 1.2.1.94) [Homo sapiens ALDH3A2; Mus musculus Aldh3a2]: geranial + H2O + NAD+ = geranate + NADH + H+
   note: natural substrates
   ids: KEGG R08086; MetaCyc RXN-11970; SABIO-RK 9881,9889; BRENDA BR50237
-  (EC 1.3.99): 5-Methylhex-4-enoyl-CoA + FAD <=> (2E)-5-Methylhexa-2,4-dienoyl-CoA + FADH2
   note: enoyl-CoA reductase; natural substrates
   ids: KEGG R08092
-  (EC 1.2.1): (R)-(+)-Citronellal + NAD+ + H2O <=> Citronellate + NADH + H+
   note: citronellal dehydrogenase; natural substrates
   ids: KEGG R08087
-  (EC 1.2.1): (S)-(-)-Citronellal + NAD+ + H2O <=> Citronellate + NADH + H+
   note: citronellal dehydrogenase; natural substrates
   ids: KEGG R08096
-  (EC 5.2.1): trans-Geranyl-CoA <=> Geranoyl-CoA
   note: trans-geranyl-CoA isomerase; natural substrates
   ids: KEGG R08098
-  (EC 4.2.1); enoyl-CoA hydratase (EC 4.2.1.17) [Homo sapiens HADHA, ECHS1, EHHADH; Mus musculus Hadha, Echs1, Ehhadh; Escherichia coli K-12 fadB, fadJ, paaF; Arabidopsis thaliana AIM1, ECHIA, At4g16800, MFP2; Bacillus subtilis subsp. subtilis str. 168 fadB]: (2E)-5-methylhexa-2,4-dienoyl-CoA + H2O = 3-hydroxy-5-methylhex-4-enoyl-CoA
   note: natural substrates
   ids: KEGG R08093; MetaCyc RXN-11919; BRENDA BS417818
-  (EC 6.2.1): Citronellate + CoA + ATP <=> Citronellyl-CoA + AMP + Diphosphate
   note: natural substrates
   ids: KEGG R08088; MetaCyc RXN-11914
- 3-hydroxyacyl-CoA dehydrogenase (EC 1.1.1.35) [Homo sapiens EHHADH, HSD17B10, HADH; Mus musculus Ehhadh, Hsd17b10, Hadh; Escherichia coli K-12 fadB, fadJ; Arabidopsis thaliana AIM1, MFP2; Bacillus subtilis subsp. subtilis str. 168 fadN]: 3-Hydroxy-5-methylhex-4-enoyl-CoA + NAD+ <=> 5-Methyl-3-oxo-4-hexenoyl-CoA + NADH + H+
   note: natural substrates
   ids: KEGG R08094
-  (EC 2.3.1); acetyl-CoA C-acyltransferase (EC 2.3.1.16) [Homo sapiens HADHB, SCP2, ACAA1, ACAA2; Mus musculus Hadhb, Scp2, Acaa1a, Acaa1b, Acaa2; Saccharomyces cerevisiae S288C POT1; Escherichia coli K-12 fadA, fadI; Arabidopsis thaliana KAT1, PED1, KAT5; Bacillus subtilis subsp. subtilis str. 168 fadA]: 5-methyl-3-oxo-4-hexenoyl-CoA + CoA = 3-methylcrotonyl-CoA + acetyl-CoA
   note: natural substrates
   ids: KEGG R08095; MetaCyc RXN-11921; BRENDA BS417867
Gene names in square brackets are Swiss-Prot proteins with that EC number.